Involvement of HMGN1 in TCR
HMGNs, DNA Repair and Cancer. Gabi Gerlitz. Biochim Biophys Acta. ;1799(1-2):80-85. PMC2839406, F1

The involvement of HMGN1 in TCR. UV light induces photolesions (marked in red asterisk) within the genome, which can impose a blockage on transcription. Once elongating RNA polymerase encounters a transcription-blocking photolesion its interaction with CSB is stabilized to initialize the TCR pathway. CSB is required for recruitment of additional factors such as p300, CSA, XAB2 and HMGN1 to initiate the repair of the lesion. p300 may acetylate residues within histone tails in the proximate nucleosomes to the lesion to facilitate chromatin de-compaction and recruitment of repair factors. HMGN1 may be involved in unfolding of the chromatin within the damaged area or in preventing the chromatin from re-folding. HMGN1 can affect the chromatin folding in the following ways: HMGN1 may accelerate the acetylation rate by p300. HMGN1 can prevent binding of histone H1 to the area of the lesion through competition with histone H1 for chromatin binding sites. HMGN1 can inhibit chromatin remodeling factors from re-positioning nucleosomes in the damage area. By these mechanisms HMGN1 may support chromatin de-compaction in the area of the lesion to facilitate repair of the damage. In addition p300 can acetylate HMGN1 directly to reduce the binding of HMGN1 to nucleosomes; a mode of regulation that may serve as a negative feedback loop. The dashed lines indicate hypothesized processes that have not been proven experimentally to occur following induction of DNA damage.

Text mining of the figure suggests these Homo sapiens genes: POLR1B, XAB2, POLR1A, POLR1D, EP300, POLR1C, HMGN1
